Fkrp mouse PMID:27711214
GO-CAM causal activity model. Organism: Mus musculus.
Gene products: Fkrp

Activities:
1. activity of Fkrp [mutant phenotype: PMID 27711214]
   occurs in: diaphragm [PMID 27711214]
   is causally upstream of or within neuromuscular process [mutant phenotype: PMID 27711214]

2. activity of Fkrp [mutant phenotype: PMID 27711214]
   occurs in: heart [PMID 27711214]
   is causally upstream of or within gene expression [mutant phenotype: PMID 27711214]

3. activity of Fkrp [mutant phenotype: PMID 27711214]
   occurs in: diaphragm [PMID 27711214]
   is causally upstream of or within gene expression [mutant phenotype: PMID 27711214]

4. activity of Fkrp [mutant phenotype: PMID 27711214]
   occurs in: heart [PMID 27711214]
   is causally upstream of or within step 5 (glycoprotein biosynthetic process) [mutant phenotype: PMID 27711214]

5. glycoprotein biosynthetic process

6. activity of Fkrp [mutant phenotype: PMID 27711214]
   occurs in: diaphragm [PMID 27711214]
   is causally upstream of or within step 7 (glycoprotein biosynthetic process) [mutant phenotype: PMID 27711214]

7. glycoprotein biosynthetic process

8. activity of Fkrp [mutant phenotype: PMID 27711214]
   occurs in: diaphragm [PMID 27711214]
   is causally upstream of or within inflammatory response [mutant phenotype: PMID 27711214]

9. activity of Fkrp [mutant phenotype: PMID 27711214]
   occurs in: diaphragm [PMID 27711214]
   is causally upstream of or within connective tissue replacement [mutant phenotype: PMID 27711214]

10. activity of Fkrp [mutant phenotype: PMID 27711214]
   is causally upstream of or within diaphragm development [mutant phenotype: PMID 27711214]

11. activity of Fkrp [mutant phenotype: PMID 27711214]
   is causally upstream of or within heart development [mutant phenotype: PMID 27711214]

12. activity of Fkrp [mutant phenotype: PMID 27711214]
   is causally upstream of or within filtration diaphragm assembly [mutant phenotype: PMID 27711214]

13. activity of Fkrp [mutant phenotype: PMID 27711214]
   is causally upstream of or within heart morphogenesis [mutant phenotype: PMID 27711214]